Emilin3 (MGI:MGI:2389142)
Organism: Mus musculus
Type: Gene Ontology causal activity model

Other statements:
- Emilin3 (located in cytoplasm) [PMID 14706625]